CTP biosynthesis via de novo pathway in Maridesulfovibrio salexigens (strain ATCC 14822 / DSM 2638 / NCIMB 8403 / VKM B-1763) (Desulfovibrio salexigens)

Class: Pyrimidine metabolism

Sub-pathway: CTP from UDP
Step 2 of 2: CTP synthase, gene pyrG (Desal_2261), UniProt C6BWN7, EC 6.3.4.2
  UTP + L-glutamine + ATP + H2O = CTP + L-glutamate + ADP + phosphate + 2 H(+) [RHEA:26426]
  L-glutamine + H2O = L-glutamate + NH4(+) [RHEA:15889]
  UTP + NH4(+) + ATP = CTP + ADP + phosphate + 2 H(+) [RHEA:16597]
  Regulation: Allosterically activated by GTP, when glutamine is the substrate; GTP has no effect on the reaction when ammonia is the substrate. The allosteric effector GTP functions by stabilizing the protein conformation that binds the tetrahedral intermediate(s) formed during glutamine hydrolysis. Inhibited by the product CTP, via allosteric rather than competitive inhibition.
  Evidence for the pathway: by sequence model
